Chloroquine
Bos taurus, Comparative Toxicogenomics Database, MeSH D002738

Interactions in context:
- Chloroquine inhibits the reaction [POMC protein modified form results in increased chemical synthesis of Adrenal Cortex Hormones] (PMID 2993719)
